Progress of Crude Oil Gasification Technology Assisted by Microorganisms in Reservoirs
Progress of Crude Oil Gasification Technology Assisted by Microorganisms in Reservoirs. Shumin Ni, et al. Microorganisms. 2024 Apr;12(4). PMC11051786, F7

Hydrotrophication methanogenic metabolic pathway

Candidate Homo sapiens genes, from OCR of the figure and alias matching: BRD2, IK, DYRK3, SIRPA, PMCH, SUCO, SREBF1, MT1E, MTR, GPER1, MERTK
